Spermidine biosynthesis in Wolinella succinogenes (strain ATCC 29543 / DSM 1740 / CCUG 13145 / JCM 31913 / LMG 7466 / NCTC 11488 / FDC 602W) (Vibrio succinogenes)

Class: Amine and polyamine biosynthesis

Sub-pathway: spermidine from putrescine
Step 1 of 1: Polyamine aminopropyltransferase, gene speE (WS2148), UniProt Q7M7Q6, EC 2.5.1.16
  S-adenosyl 3-(methylsulfanyl)propylamine + putrescine = S-methyl-5'-thioadenosine + spermidine + H(+) [RHEA:12721]
  Location: Cytoplasm
  Function: Catalyzes the irreversible transfer of a propylamine group from the amino donor S-adenosylmethioninamine (decarboxy-AdoMet) to putrescine (1,4-diaminobutane) to yield spermidine.
  Evidence for the pathway: by sequence model
